Pathway: GMP biosynthesis
Organism: Helicobacter pylori (strain P12)

Class: Purine metabolism

Sub-pathway: GMP from XMP (L-Gln route)
Step 1 of 1: GMP synthase [glutamine-hydrolyzing], gene guaA (HPP12_1011), UniProt B6JMN5, EC 6.3.5.2
  XMP + L-glutamine + ATP + H2O = GMP + L-glutamate + AMP + diphosphate + 2 H(+) [RHEA:11680]
  Evidence for the pathway: by sequence model
